Text mining of the figure suggests these Homo sapiens genes: ATF4, XBP1, ATF6, VCAM1, ICAM1

Caption: A schematic diagram of ERS in renal resident cells in LN. ER stress (ERS) is also involved in damage of renal resident cells in LN. The IRE1–XBP1 pathway plays an important protective role in maintaining the integrity of podocyte. ERS can activate the PERK–ATF4CHOP pathway to induce the podocytes apoptosis. ERS can induce the NF-κB inflammatory pathway by activating the PERK–ATF4CHOP pathway and promote the secretion of inflammatory factors in mesangial cells. ERS may promotes the expression of intercellular adhesion molecule-1 (ICAM-1) and vascular cell adhesion molecule-1 (VCAM-1) and cytokine production in glomerular endothelial cells by activating the PERKATF4 pathway. ERS promotes apoptosis of renal tubular epithelial cells (RTECs) by activating the PERK–CHOP signaling pathway. ERS promotes the production of a large amount of extracellular matrix (ECM) by fibroblasts through the activation of the ATF6TXNDC5 signaling pathway
Paper: Endoplasmic Reticulum Stress in Systemic Lupus Erythematosus and Lupus Nephritis: Potential Therapeutic Target. Hui-Yuan Li, et al. J Immunol Res. 2023;2023(NA). PMC10484658, F2
Pathway figure: Schematic diagram of ERS in renal resident cells in LN
